iPC815: galactose metabolism
Organism: Yersinia pestis CO92
1 reaction and 1 gene.

1. B-galactosidase (LACZ), EC 3.2.1.23, 3.2.1.108
   H2O + Lactose <=> D-Galactose + D-Glucose  (cytosol)
   Genes: YPO_RS09260